# The Proton-activated Chloride Channel (PACC) Family (TC 1.A.114)

Transporter Classification Database family. Class 1: Channels/Pores; subclass 1.A: α-Type Channels. 6 transport systems.

1.A.114.1.1  Plasma membrane proton-activated chloride channel, PACC1, or acid-sensitive outwardly-rectifying anion channel PAORAC/ASOR or TMEM206, of 350 aas and 2 TMSs. Ion permeation-changing mutations along the length of TMS2 and at the end of TMS1 suggest that these segments line the pore. TMEM206 probably has orthologs in all vertebrates (Ullrich et al. 2019). Knockout of mouse Pac abolished I Cl,H in neurons and attenuated brain damage after ischemic stroke (Yang et al. 2019). The cryoEM structure (3.1 Å resolution) in active and desensitized states has been determined (Wang et al. 2022). The acid-sensitive site critical for chloral hydrate activation of the proton-activated chloride channel has been identified (Xu et al. 2022). The molecular mechanism underlying desensitization of the proton-activated chloride channel, PAC, has been examined (Osei-Owusu et al. 2022). PACC1 increases endplate porosity and pain in a mouse spine degeneration model (Xue et al. 2024).
Example: PACC1 of Homo sapiens
Substrates: chloride, anion
Protein: PACC1 (Q9H813) - Proton-activated chloride channel - Homo sapiens (Human) - 2 TMS

1.A.114.1.2  Proton-activated chloride channel of 298 aas and 2 TMSs. It mediates import of chloride ion in response to extracellular acidic pH (Yang et al. 2019) and displays channel activity with kinetic properties distinct from that of the human ortholog.
Example: TMEM206 of Danio rerio (Zebrafish) (Brachydanio rerio)
Substrates: chloride, anion
Protein: pacc1 (Q7SY31) - Proton-activated chloride channel - Danio rerio (Zebrafish) (Brachydanio rerio) - 2 TMS - Cell membrane / Multi-pass membrane protein

1.A.114.1.3  TMEM206 of 469 aas and 2 TMSs
Example: TMEM206 of Amphimedon queenslandica
Protein: XP_011409656.2 - PREDICTED: transmembrane protein 206-like - Amphimedon queenslandica - 2 TMS

1.A.114.1.4  TMEM206-like protein of 382 aas and 2 TMSs.
Example: TMEM206 of Saccoglossus kowalevskii
Protein: XP_006811293.1 - PREDICTED: transmembrane protein 206-like - Saccoglossus kowalevskii - 1 TMS

1.A.114.1.5  TMEM206 of 254 aas and 2 TMSs.
Example: TMEM206 of Callorhinchus milii
Substrates: chloride, anion
Protein: XP_007903208.1 - PREDICTED: transmembrane protein 206 - Callorhinchus milii - 2 TMS

1.A.114.1.6  Proton-activated chloride channel of 351 aas and 2 TMSs near the N- and C-termini. TMEM206 is an evolutionarily conserved chloride channel that underlies ubiquitously expressed, proton-activated, outwardly rectifying, anion currents. Deng et al. 2021 reported the cryo-EM structure of pufferfish TMEM206, which forms a trimeric channel, with 6 TMSs, 2 per subunit, each with a large extracellular domain. An ample vestibule in the extracellular region is accessible laterally from the three side portals. The central pore contains multiple constrictions; a conserved lysine residue near the cytoplasmic end of the inner helix forms the presumed chloride ion selectivity filter. The core structure and assembly closely resemble those of the epithelial sodium channel/degenerin family of sodium channels that seem to be unrelated in amino acid sequence and conduct cations instead of anions. Together with electrophysiology, this structure provides insights into ion conduction and gating for these chloride channels (Deng et al. 2021).
Example: TMEM206 of Tetraodon nigroviridis (Spotted green pufferfish) (Chelonodon nigroviridis)
Substrates: chloride, anion
Protein: H3CYV8 - Proton-activated chloride channel - Tetraodon nigroviridis (Spotted green pufferfish) - 2 TMS - Cell membrane / Multi-pass membrane protein